NPPC-NPR2 signaling
KEGG network element N01787, Homo sapiens
Type: Reference

Definition
NPPC -> NPR2 -> cGMP -> PRKG1/2

Steps
1. NPPC activates NPR2.
2. NPR2 leads to cGMP (3', 5'-Cyclic GMP).
3. cGMP activates PRKG1/2 (PRKG1, PRKG2).

Metabolites
3',5'-Cyclic GMP (C00942)

Genes
NPPC; natriuretic peptide C (GeneID 4880)
NPR2; natriuretic peptide receptor 2 (GeneID 4882)
PRKG1; protein kinase cGMP-dependent 1 (GeneID 5592)
PRKG2; protein kinase cGMP-dependent 2 (GeneID 5593)

Network maps
Hormone/cytokine signaling (nt06325)

References
Della Corte V et al. The Natriuretic Peptide System: A Single Entity, Pleiotropic Effects. Int J Mol Sci 24:ijms24119642 (2023) doi:10.3390/ijms24119642
